Pathway figure: Prothoracicotropic hormone/DHR4 generate cyclic steroid pulses that drive directional developmental transitions
Paper: Timing is Everything: PTTH Mediated DHR4 Nucleocytoplasmic Trafficking Sets the Tempo of Drosophila Steroid Production. Kim F. Rewitz, et al. Front Endocrinol (Lausanne). 2011;2:108. PMC3355928, Figure 1
Text mining of the figure suggests these Drosophila melanogaster genes: Ptth, pg, Cyp6t3, pre

Caption: Prothoracicotropic hormone/DHR4 generate cyclic steroid pulses that drive directional developmental transitions. A model illustrating the mechanisms generating 8–16 h ultradian steroid oscillations. (A) Each cycle is initiated by the release of PTTH from terminals of brain neurons that activates the Ras pathway in the PG. This results in the phosphorylation and nuclear localization of pERK and translocation of DHR4 to the cytoplasm, which derepresses ecdysone biosynthesis. (B) In the presence of PTTH, the DHR4 repressor is displaced from promoters, including Cyp6t3 increasing its expression. During periods without PTTH signaling, nuclear DHR4 represses gene expression, although DHR4 may act as an activator in some cases. pErk, phospho-ERK; PG, prothoracic gland; PRE, PTTH response element; PTTH, prothoracicotropic hormone. Torso: the transmembrane PTTH receptor in the PG. Dashed arrows indicate inactive mechanisms.
